atheronal-A
Homo sapiens, Comparative Toxicogenomics Database, MeSH C512174

Atheronal-A results in increased lipidation of protein:
- NR1H3 (PMID 27703007)

Interactions in context:
- atheronal-A inhibits the reaction [T0901317 results in increased expression of ABCA1 mRNA] (PMID 27703007)
- atheronal-A inhibits the reaction [T0901317 results in increased expression of CXCL8 mRNA] (PMID 27703007)
- atheronal-A inhibits the reaction [T0901317 results in increased expression of FASN mRNA] (PMID 27703007)
- atheronal-A inhibits the reaction [T0901317 results in increased expression of IL6 mRNA] (PMID 27703007)
- atheronal-A inhibits the reaction [T0901317 results in increased activity of NR1H3 protein] (PMID 27703007)
- atheronal-A inhibits the reaction [T0901317 results in increased expression of SREBF1 mRNA] (PMID 27703007)

Effects on cell and tissue processes:
- [Ozone results in increased cholesterol metabolic process] which results in increased chemical synthesis of atheronal-A, in Lung (PMID 27703007)
- atheronal-A results in increased positive regulation of NF-kappaB transcription factor activity, in Bronchi, Epithelial Cells, Cell Line (PMID 27703007)
- atheronal-A results in increased protein lipidation, in Bronchi, Epithelial Cells, Cell Line (PMID 27703007)
